Schematic diagram showing the effects of redox conditions on the metabolism of the methionine cycle and DNA methylation
Redox Regulation of Multidrug Resistance in Cancer Chemotherapy: Molecular Mechanisms and Therapeutic Opportunities. Macus Tien Kuo. Antioxid Redox Signal. 2009 Jan;11(1):99-133. PMC2577715, F7

Schematic diagram showing the effects of redox conditions on the metabolism of the methionine cycle and DNA methylation. A transsulfuration pathway is involved the production of cysteine, which is the substrate for the production of glutathione. SAM, S-adenosylmethionine; SAH, S-adenosylhomocysteine; MAT, S-adenosylmethionine synthetase; γ-GCS, γ-glutamylcysteine synthetase; gly, glycine; glu, glutamine; cys, cysteine.
